1-(9Z,12Z)-octadecadienoyl-sn-glycero-3-phosphocholine + H2O = 1-(9Z,12Z-octadecadienoyl)-sn-glycerol + phosphocholine + H(+)
Rhea reaction RHEA:41115

Left side:
- 1-(9Z,12Z)-octadecadienoyl-sn-glycero-3-phosphocholine [1-linoleoyl-sn-glycero-3-phosphocholine]: CHEBI:28733; formula C26H50NO7P, charge 0; SMILES CCCCC/C=C\C/C=C\CCCCCCCC(=O)OC[C@@H](O)COP(=O)([O-])OCC[N+](C)(C)C
- H2O [water]: CHEBI:15377; formula H2O, charge 0; SMILES O
Right side:
- 1-(9Z,12Z-octadecadienoyl)-sn-glycerol [1-linoleoyl-sn-glycerol]: CHEBI:75561; formula C21H38O4, charge 0; SMILES CCCCC/C=C\C/C=C\CCCCCCCC(=O)OC[C@@H](O)CO
- phosphocholine [choline phosphate(1−)]: CHEBI:295975; formula C5H13NO4P, charge -1; SMILES C[N+](C)(C)CCOP(=O)([O-])[O-]
- H(+) [hydron]: CHEBI:15378; formula H, charge 1; SMILES [H+]
Reaction SMILES (left to right): CCCCC/C=C\C/C=C\CCCCCCCC(=O)OC[C@@H](O)COP(=O)([O-])OCC[N+](C)(C)C.[H]O[H]>>CCCCC/C=C\C/C=C\CCCCCCCC(=O)OC[C@@H](O)CO.C[N+](C)(C)CCOP(=O)([O-])[O-].[H+]
Status: approved, chemically balanced.

Enzymes curated in Swiss-Prot (8 proteins, 8 organisms):
- Mus musculus (Mouse): Enpp6, Glycerophosphocholine cholinephosphodiesterase ENPP6 (Q8BGN3; physiological direction left-to-right; experimental; PMID:15788404)
- Bos taurus (Bovine): ENPP6, Glycerophosphocholine choline phosphodiesterase ENPP6 (F1N5C8; physiological direction left-to-right; by similarity)
- Danio rerio (Zebrafish) (Brachydanio rerio): enpp6, Glycerophosphocholine cholinephosphodiesterase ENPP6 (Q5BKW7; physiological direction left-to-right; by similarity)
- Homo sapiens (Human): ENPP6, Glycerophosphocholine cholinephosphodiesterase ENPP6 (Q6UWR7; physiological direction left-to-right; by similarity)
- Pongo abelii (Sumatran orangutan) (Pongo pygmaeus abelii): ENPP6, Glycerophosphocholine cholinephosphodiesterase ENPP6 (Q5RB45; physiological direction left-to-right; by similarity)
- Rattus norvegicus (Rat): Enpp6, Glycerophosphocholine cholinephosphodiesterase ENPP6 (B0BND0; physiological direction left-to-right; by similarity)
- Sus scrofa (Pig): ENPP6, Glycerophosphocholine cholinephosphodiesterase ENPP6 (Q58D68; physiological direction left-to-right; by similarity)
- Xenopus laevis (African clawed frog): enpp6, Glycerophosphocholine cholinephosphodiesterase ENPP6 (Q6DDP3; physiological direction left-to-right; by similarity)

Literature: PMID:15788404
